U 0126 (part 3 of 7)
Homo sapiens, Comparative Toxicogenomics Database, MeSH C113580

- U 0126 inhibits the reaction [Tobacco Smoke Pollution results in increased expression of GATA2 protein] (PMID 18450646)
- [Fulvestrant co-treated with U 0126] affects the reaction [[Acetylcysteine co-treated with ascorbate-2-phosphate] affects the expression of GJA1 mRNA] (PMID 32610363)
- U 0126 affects the reaction [[Acetylcysteine co-treated with ascorbate-2-phosphate] affects the expression of GJA1 mRNA] (PMID 32610363)
- U 0126 affects the reaction [1-Methyl-4-phenylpyridinium affects the expression of GOSR2 mRNA] (PMID 12710931)
- U 0126 inhibits the reaction [Tetradecanoylphorbol Acetate results in increased expression of GP1BA protein] (PMID 20523355)
- U 0126 inhibits the reaction [THPO protein results in increased expression of GP1BA protein] (PMID 20523355)
- U 0126 inhibits the reaction [Asbestos, Crocidolite results in increased expression of GREM1 mRNA] (PMID 17975199)
- U 0126 inhibits the reaction [Arsenic Trioxide results in increased phosphorylation of GSK3B protein] (PMID 21278055)
- U 0126 inhibits the reaction [Fenretinide results in increased phosphorylation of GSK3B protein] (PMID 25246272)
- U 0126 affects the reaction [1-Methyl-4-phenylpyridinium affects the expression of GSTA1 mRNA] (PMID 12710931)
- U 0126 affects the reaction [1-Methyl-4-phenylpyridinium affects the expression of GSTM1 mRNA] (PMID 12710931)
- U 0126 inhibits the reaction [Tetradecanoylphorbol Acetate results in decreased expression of GYPA protein] (PMID 20523355)
- U 0126 inhibits the reaction [Adenosine Diphosphate promotes the reaction [Cesium-137 results in increased expression of and affects the localization of H2AX protein modified form]] (PMID 32941855)
- U 0126 inhibits the reaction [Adenosine Triphosphate promotes the reaction [Cesium-137 results in increased expression of and affects the localization of H2AX protein modified form]] (PMID 32941855)
- U 0126 promotes the reaction [Flavanones results in increased phosphorylation of H2AX protein] (PMID 21616090)
- [U 0126 co-treated with SB 203580] inhibits the reaction [[nickel sulfate co-treated with macrophage stimulatory lipopeptide 2] results in increased expression of HIF1A protein] (PMID 20600219)
- U 0126 inhibits the reaction [Cadmium Chloride results in increased expression of HIF1A protein] (PMID 21984483, 28302721)
- U 0126 inhibits the reaction [cobaltous chloride results in increased expression of HIF1A protein] (PMID 20452389)
- U 0126 inhibits the reaction [Nickel results in increased expression of HIF1A protein] (PMID 11504687)
- U 0126 inhibits the reaction [[nickel sulfate co-treated with macrophage stimulatory lipopeptide 2] results in increased expression of HIF1A protein] (PMID 20600219)
- U 0126 inhibits the reaction [Nitric Oxide results in decreased degradation of and results in increased activity of HIF1A protein] (PMID 18424783)
- U 0126 inhibits the reaction [sodium arsenite results in increased expression of HIF1A protein] (PMID 23968725)
- U 0126 promotes the reaction [1-hydroxy-2-oxo-3,3-bis(2-aminoethyl)-1-triazene results in decreased degradation of HIF1A protein] (PMID 18424783)
- [Wortmannin co-treated with U 0126] inhibits the reaction [IGF1 protein promotes the reaction [cobaltous chloride results in increased expression of HIF1A protein]] (PMID 16499871)
- U 0126 inhibits the reaction [4-(N-methyl-N-nitrosamino)-1-(3-pyridyl)-1-butanone results in increased expression of HMOX1 protein] (PMID 18508827)
- U 0126 inhibits the reaction [arsenite results in increased expression of HMOX1 protein] (PMID 17196236)
- U 0126 inhibits the reaction [Dimethylformamide results in decreased expression of HMOX1 protein] (PMID 31875996)
- U 0126 inhibits the reaction [Docosahexaenoic Acids results in increased expression of HMOX1 protein] (PMID 26163453)
- U 0126 inhibits the reaction [Drugs, Chinese Herbal results in increased expression of HMOX1 protein] (PMID 28733231)
- U 0126 inhibits the reaction [Fenretinide results in increased expression of HMOX1 protein] (PMID 25246272)
- U 0126 inhibits the reaction [lead acetate results in increased expression of HMOX1 protein] (PMID 26542248)
- U 0126 inhibits the reaction [Calcitriol promotes the reaction [MAPK1 protein results in increased phosphorylation of HNF4A protein]] (PMID 20371703)
- U 0126 inhibits the reaction [Calcitriol promotes the reaction [MAPK3 protein results in increased phosphorylation of HNF4A protein]] (PMID 20371703)
- U 0126 inhibits the reaction [lithocholic acid acetate promotes the reaction [MAPK1 protein results in increased phosphorylation of HNF4A protein]] (PMID 20371703)
- U 0126 inhibits the reaction [lithocholic acid acetate promotes the reaction [MAPK3 protein results in increased phosphorylation of HNF4A protein]] (PMID 20371703)
- U 0126 inhibits the reaction [MAPK1 protein promotes the reaction [Calcitriol promotes the reaction [VDR protein binds to HNF4A protein]]] (PMID 20371703)
- U 0126 inhibits the reaction [MAPK1 protein promotes the reaction [lithocholic acid acetate promotes the reaction [VDR protein binds to HNF4A protein]]] (PMID 20371703)
- U 0126 inhibits the reaction [MAPK3 protein promotes the reaction [Calcitriol promotes the reaction [VDR protein binds to HNF4A protein]]] (PMID 20371703)
- U 0126 inhibits the reaction [MAPK3 protein promotes the reaction [lithocholic acid acetate promotes the reaction [VDR protein binds to HNF4A protein]]] (PMID 20371703)
- U 0126 inhibits the reaction [HRAS protein results in increased expression of PMAIP1 protein] (PMID 20802529)
- U 0126 inhibits the reaction [[Histamine results in increased activity of HRH4 protein] which results in decreased expression of IL12A protein] (PMID 15843518)
- U 0126 inhibits the reaction [[Histamine results in increased activity of HRH4 protein] which results in decreased expression of IL12B protein] (PMID 15843518)
- U 0126 inhibits the reaction [Cadmium results in decreased expression of and results in decreased activity of HSD11B2 protein] (PMID 23966319)
- U 0126 inhibits the reaction [Cadmium results in decreased expression of HSD11B2 mRNA] (PMID 23966319)
- U 0126 results in increased expression of and results in increased activity of HSD11B2 protein (PMID 23966319)
- U 0126 inhibits the reaction [Estradiol results in increased phosphorylation of HSF1 protein] (PMID 31614463)
- U 0126 affects the reaction [1-Methyl-4-phenylpyridinium affects the expression of HSP90B1 mRNA] (PMID 12710931)
- U 0126 inhibits the reaction [honokiol results in increased expression of HSPA5 protein] (PMID 33550458)
- U 0126 inhibits the reaction [Indomethacin results in increased expression of HSPA5 protein] (PMID 17341418)
- U 0126 affects the reaction [1-Methyl-4-phenylpyridinium affects the expression of HSPA9 mRNA] (PMID 12710931)
- U 0126 inhibits the reaction [sodium arsenite results in increased expression of HSPA9 mRNA] (PMID 22706169)
- U 0126 inhibits the reaction [sodium arsenite results in increased expression of HSPA9 protein] (PMID 22706169)
- U 0126 inhibits the reaction [Glucose results in increased phosphorylation of HSPB1 protein] (PMID 25373458)
- U 0126 affects the reaction [1-Methyl-4-phenylpyridinium affects the expression of HSPE1 mRNA] (PMID 12710931)
- U 0126 inhibits the reaction [Particulate Matter results in increased expression of ICAM1 protein] (PMID 25876056)
- U 0126 inhibits the reaction [[IL12A protein binds to IL12B protein] which results in increased expression of IFNG protein] (PMID 10952721)
- U 0126 inhibits the reaction [IGF1 protein results in increased activity of MAPK1 protein] (PMID 16499871)
- U 0126 inhibits the reaction [IGF1 protein results in increased activity of MAPK3 protein] (PMID 16499871)
- U 0126 affects the reaction [1-Methyl-4-phenylpyridinium affects the expression of IGFBP3 mRNA] (PMID 12710931)
- U 0126 inhibits the reaction [Formaldehyde results in increased expression of IL11 mRNA] (PMID 22138297)
- U 0126 inhibits the reaction [Formaldehyde results in increased secretion of IL11 protein] (PMID 22138297)
- U 0126 promotes the reaction [[Estradiol co-treated with Progesterone] results in decreased expression of IL13RA2 mRNA] (PMID 20660070)
- U 0126 inhibits the reaction [IL17A protein results in increased expression of IL6 protein] (PMID 12016129)
- U 0126 inhibits the reaction [IL17A protein results in increased phosphorylation of and results in increased activity of MAPK1 protein] (PMID 12016129)
- U 0126 inhibits the reaction [IL17A protein results in increased phosphorylation of and results in increased activity of MAPK3 protein] (PMID 12016129)
- U 0126 affects the reaction [di-n-butyltin affects the secretion of IL1B protein] (PMID 27185338)
- U 0126 affects the reaction [tributyltin affects the secretion of IL1B protein] (PMID 25382723)
- U 0126 inhibits the reaction [IL1B protein results in increased expression of NOS2 protein] (PMID 14581482)
- U 0126 inhibits the reaction [IL1B protein results in increased expression of PTGS2 protein] (PMID 14581482)
- U 0126 inhibits the reaction [IL1B protein results in increased phosphorylation of and results in increased activity of MAPK1 protein] (PMID 14581482)
- U 0126 inhibits the reaction [IL1B protein results in increased phosphorylation of and results in increased activity of MAPK3 protein] (PMID 14581482)
- U 0126 inhibits the reaction [Tetrachlorodibenzodioxin results in increased expression of IL1B mRNA] (PMID 15019843, 18617548)
- U 0126 inhibits the reaction [Tetrachlorodibenzodioxin results in increased expression of IL1B protein] (PMID 15019843)
- U 0126 inhibits the reaction [[4-O-methyl-12-O-tetradecanoylphorbol 13-acetate co-treated with Ionomycin] results in increased expression of IL2 protein] (PMID 18423386)
- U 0126 inhibits the reaction [IL24 protein results in increased expression of MMP1 protein] (PMID 25168428)
- [Asian ginseng co-treated with U 0126] inhibits the reaction [[cadmium sulfate results in increased abundance of Cadmium] which results in increased expression of IL6 mRNA] (PMID 36090678)
- U 0126 inhibits the reaction [[bisphenol A co-treated with Tetradecanoylphorbol Acetate] results in increased expression of IL6 protein] (PMID 25128825)
- U 0126 inhibits the reaction [bisphenol S results in increased secretion of IL6 protein] (PMID 34270681)
- U 0126 inhibits the reaction [Cadmium Chloride results in increased expression of and results in increased secretion of IL6 protein] (PMID 35122928)
- U 0126 inhibits the reaction [Cadmium Chloride results in increased expression of IL6 mRNA] (PMID 28288823)
- U 0126 inhibits the reaction [[cadmium sulfate results in increased abundance of Cadmium] which results in increased expression of IL6 mRNA] (PMID 36090678)
- U 0126 inhibits the reaction [Lipopolysaccharides results in increased expression of IL6 mRNA] (PMID 18209571)
- U 0126 inhibits the reaction [[nickel sulfate co-treated with macrophage stimulatory lipopeptide 2] results in increased secretion of IL6 protein] (PMID 20600219)
- U 0126 inhibits the reaction [nickel sulfate results in increased expression of IL6 protein] (PMID 35499276)
- [U 0126 co-treated with INS protein] results in decreased phosphorylation of MAPK1 protein (PMID 28866332)
- [U 0126 co-treated with INS protein] results in decreased phosphorylation of MAPK3 protein (PMID 28866332)
- U 0126 inhibits the reaction [INS protein results in increased expression of MAPK1 protein modified form] (PMID 20936651)
- U 0126 inhibits the reaction [INS protein results in increased expression of MAPK3 protein modified form] (PMID 20936651)
- U 0126 inhibits the reaction [[Permethrin co-treated with INS protein] results in increased phosphorylation of MAPK1 protein] (PMID 28866332)
- U 0126 inhibits the reaction [[Permethrin co-treated with INS protein] results in increased phosphorylation of MAPK3 protein] (PMID 28866332)
- U 0126 inhibits the reaction [Tetradecanoylphorbol Acetate results in increased expression of ITGA2B protein] (PMID 20523355)
- U 0126 inhibits the reaction [THPO protein results in increased expression of ITGA2B protein] (PMID 20523355)
- U 0126 inhibits the reaction [[Cadmium co-treated with Calcitriol] results in increased expression of ITGAM protein] (PMID 20868229)
- U 0126 inhibits the reaction [Dasatinib results in increased expression of ITGAM protein] (PMID 23825585)
- U 0126 inhibits the reaction [Tetradecanoylphorbol Acetate results in increased expression of ITGB3 protein] (PMID 20523355)
- U 0126 inhibits the reaction [THPO protein results in increased expression of ITGB3 protein] (PMID 20523355)
- [Asian ginseng co-treated with U 0126] inhibits the reaction [[cadmium sulfate results in increased abundance of Cadmium] which results in increased expression of JUN mRNA] (PMID 36090678)
- [U 0126 co-treated with pyrazolanthrone] inhibits the reaction [2-aminodiphenyl results in increased phosphorylation of and results in increased expression of JUN protein] (PMID 22288910)
- U 0126 inhibits the reaction [2-aminodiphenyl results in increased expression of and results in increased phosphorylation of JUN protein] (PMID 23836369)
- U 0126 inhibits the reaction [benzyl isothiocyanate results in increased expression of and results in increased phosphorylation of JUN protein] (PMID 31587482)
- U 0126 inhibits the reaction [[cadmium sulfate results in increased abundance of Cadmium] which results in increased expression of JUN mRNA] (PMID 36090678)
- U 0126 inhibits the reaction [Hydrogen Peroxide results in increased activity of and results in increased localization of JUN protein] (PMID 19038233)
- U 0126 inhibits the reaction [Hydrogen Peroxide results in increased phosphorylation of and results in increased activity of and results in increased localization of JUN protein] (PMID 19038233)
- U 0126 inhibits the reaction [Mechlorethamine results in increased expression of JUN protein] (PMID 31639410)
- U 0126 inhibits the reaction [Quercetin results in increased phosphorylation of JUN protein] (PMID 14688022)
- U 0126 inhibits the reaction [sodium arsenite results in increased expression of JUN mRNA] (PMID 12547826)
- U 0126 inhibits the reaction [Tetradecanoylphorbol Acetate results in increased expression of JUN mRNA] (PMID 25463304)
- [U 0126 results in decreased activity of [MAPK1 protein co-treated with MAPK3 protein]] inhibits the reaction [Nicotine results in increased expression of JUN protein] (PMID 17003101)
- U 0126 results in decreased phosphorylation of and results in decreased activity of and results in decreased localization of JUN protein (PMID 19038233)
- U 0126 inhibits the reaction [Mechlorethamine results in increased expression of JUNB protein] (PMID 31639410)
- U 0126 inhibits the reaction [Mechlorethamine results in increased expression of JUND protein] (PMID 31639410)
- U 0126 affects the reaction [1-Methyl-4-phenylpyridinium affects the expression of KDELR1 mRNA] (PMID 12710931)
- 2-tert-butyl-9-fluoro-3,6-dihydro-7H-benz(h)imidazo(4,5-f)isoquinoline-7-one promotes the reaction [U 0126 inhibits the reaction [OSM protein results in decreased expression of KRT1 protein]] (PMID 32076005)
- N-(N-(3,5-difluorophenacetyl)alanyl)phenylglycine tert-butyl ester inhibits the reaction [U 0126 results in increased expression of KRT1 mRNA] (PMID 23566955)
- sodium arsenite inhibits the reaction [U 0126 results in increased expression of KRT1 mRNA] (PMID 23566955)
- U 0126 inhibits the reaction [[Antimony Potassium Tartrate results in increased abundance of antimonite] which results in decreased expression of KRT1 mRNA] (PMID 32076005)
- U 0126 inhibits the reaction [OSM protein results in decreased expression of KRT1 protein] (PMID 32076005)
- U 0126 inhibits the reaction [[sodium arsenite results in increased abundance of arsenite] which results in decreased expression of KRT1 mRNA] (PMID 32076005)
- U 0126 promotes the reaction [2-tert-butyl-9-fluoro-3,6-dihydro-7H-benz(h)imidazo(4,5-f)isoquinoline-7-one inhibits the reaction [OSM protein results in decreased expression of KRT1 protein]] (PMID 32076005)
- N-(N-(3,5-difluorophenacetyl)alanyl)phenylglycine tert-butyl ester inhibits the reaction [U 0126 results in increased expression of KRT10 mRNA] (PMID 23566955)
- U 0126 inhibits the reaction [[Antimony Potassium Tartrate results in increased abundance of antimonite] which results in decreased expression of KRT10 mRNA] (PMID 32076005)
- U 0126 inhibits the reaction [[sodium arsenite results in increased abundance of arsenite] which results in decreased expression of KRT10 mRNA] (PMID 32076005)
- U 0126 promotes the reaction [2-tert-butyl-9-fluoro-3,6-dihydro-7H-benz(h)imidazo(4,5-f)isoquinoline-7-one inhibits the reaction [OSM protein results in decreased expression of KRT10 protein]] (PMID 32076005)
- U 0126 inhibits the reaction [cyanoginosin LR results in increased phosphorylation of KRT18 protein] (PMID 22960429)
- U 0126 inhibits the reaction [cyanoginosin LR results in increased phosphorylation of KRT8 protein] (PMID 22960429)
- U 0126 inhibits the reaction [Vitamin K 3 results in increased phosphorylation of KRT8 protein] (PMID 15939799)
- U 0126 affects the reaction [1-Methyl-4-phenylpyridinium affects the expression of LAMC1 mRNA] (PMID 12710931)
- U 0126 inhibits the reaction [LHB protein results in decreased expression of NRG1 mRNA] (PMID 23071612)
- U 0126 affects the reaction [1-Methyl-4-phenylpyridinium affects the expression of LIMK1 mRNA] (PMID 12710931)
- U 0126 affects the reaction [1-Methyl-4-phenylpyridinium affects the expression of LIPA mRNA] (PMID 12710931)
- U 0126 affects the reaction [1-Methyl-4-phenylpyridinium affects the expression of LMAN1 mRNA] (PMID 12710931)
- U 0126 affects the reaction [1-Methyl-4-phenylpyridinium affects the expression of LUM mRNA] (PMID 12710931)
- U 0126 inhibits the reaction [platycodin D results in increased expression of MAP1LC3A protein] (PMID 25592318)
- U 0126 inhibits the reaction [bafilomycin A results in increased expression of MAP1LC3B protein] (PMID 34580807)
- U 0126 inhibits the reaction [bafilomycin A results in increased expression of MAP1LC3B protein modified form] (PMID 34580807)
- U 0126 inhibits the reaction [Curcumin results in increased lipidation of MAP1LC3B protein] (PMID 34634291)
- U 0126 inhibits the reaction [Glucose deficiency results in increased expression of MAP1LC3B protein modified form] (PMID 34580807)
- U 0126 inhibits the reaction [sodium arsenite results in increased expression of MAP1LC3B protein] (PMID 19577553, 27107786)
- MAP2K1 protein mutant form results in decreased susceptibility to U 0126 (PMID 29768711)
- [MAP2K1 protein mutant form results in decreased susceptibility to U 0126] inhibits the reaction [U 0126 results in decreased phosphorylation of MAPK1 protein] (PMID 29768711)
- [MAP2K1 protein mutant form results in decreased susceptibility to U 0126] inhibits the reaction [U 0126 results in decreased phosphorylation of MAPK3 protein] (PMID 29768711)
- [U 0126 results in decreased activity of MAP2K1 protein] results in increased susceptibility to [Fluorouracil co-treated with Cisplatin] (PMID 21444628)
- [U 0126 results in decreased activity of MAP2K1 protein] which results in decreased susceptibility to O(2)-(2,4-dinitrophenyl) 1-((4-ethoxycarbonyl)piperazin-1-yl)diazen-1-ium-1,2-diolate (PMID 21849924)
- [U 0126 results in decreased activity of MAP2K2 protein] results in increased susceptibility to [Fluorouracil co-treated with Cisplatin] (PMID 21444628)
- [U 0126 results in decreased activity of MAP2K2 protein] which results in decreased susceptibility to O(2)-(2,4-dinitrophenyl) 1-((4-ethoxycarbonyl)piperazin-1-yl)diazen-1-ium-1,2-diolate (PMID 21849924)
- NRG1 protein alternative form inhibits the reaction [U 0126 results in decreased phosphorylation of and results in decreased activity of MAPK1 protein] (PMID 15231676)
- PRKD2 protein modified form inhibits the reaction [U 0126 results in decreased phosphorylation of MAPK1 protein] (PMID 36740185)
- Tamoxifen inhibits the reaction [U 0126 results in decreased phosphorylation of MAPK1 protein] (PMID 27358406)
- [Temozolomide results in decreased susceptibility to Temozolomide] inhibits the reaction [U 0126 results in decreased phosphorylation of MAPK1 protein] (PMID 36176197)
- [tert-Butylhydroperoxide co-treated with U 0126] results in decreased phosphorylation of MAPK1 protein (PMID 17003459)
- U 0126 affects the reaction [Benzo(a)pyrene results in decreased phosphorylation of MAPK1 protein] (PMID 24685774)
- U 0126 analog inhibits the reaction [Cisplatin results in increased phosphorylation of MAPK1 protein] (PMID 15843040)
- [U 0126 co-treated with 2-(1H-indazol-4-yl)-6-(4-methanesulfonylpiperazin-1-ylmethyl)-4-morpholin-4-ylthieno(3,2-d)pyrimidine] results in decreased phosphorylation of MAPK1 protein (PMID 22101421)
- [U 0126 co-treated with 2-(2-amino-3-methoxyphenyl)-4H-1-benzopyran-4-one] inhibits the reaction [tributyltin results in increased activity of MAPK1 protein] (PMID 18989867)
- U 0126 inhibits the reaction [27-hydroxycholesterol results in increased phosphorylation of MAPK1 protein] (PMID 33131013)
- U 0126 inhibits the reaction [2-amino-1-methyl-6-phenylimidazo(4,5-b)pyridine results in increased phosphorylation of MAPK1 protein] (PMID 22307971)
- U 0126 inhibits the reaction [2-aminodiphenyl results in increased phosphorylation of MAPK1 protein] (PMID 22288910)
- U 0126 inhibits the reaction [3-methyladenine results in increased phosphorylation of MAPK1 protein] (PMID 34580807)
- U 0126 inhibits the reaction [4-hydroxyestradiol results in increased phosphorylation of MAPK1 protein] (PMID 15901486)
- U 0126 inhibits the reaction [4-methoxy-2,2,6,6-tetramethylpiperidinyl-1-oxy results in increased phosphorylation of MAPK1 protein] (PMID 28993908)
- U 0126 inhibits the reaction [4-(N-methyl-N-nitrosamino)-1-(3-pyridyl)-1-butanone results in increased phosphorylation of MAPK1 protein] (PMID 18508827)
- U 0126 inhibits the reaction [4-vinyl-2,6-dimethoxyphenol results in decreased phosphorylation of MAPK1 protein] (PMID 30653946)
- U 0126 inhibits the reaction [7-ketocholesterol results in increased phosphorylation of MAPK1 protein] (PMID 15955068)
- U 0126 inhibits the reaction [Acrylonitrile results in increased phosphorylation of MAPK1 protein] (PMID 17080406)
- U 0126 inhibits the reaction [Allopurinol results in increased phosphorylation of MAPK1 protein] (PMID 26641773)
- U 0126 inhibits the reaction [Arecoline results in increased phosphorylation of MAPK1 protein] (PMID 32441858)
- U 0126 inhibits the reaction [[Arsenic Trioxide co-treated with Tetradecanoylphorbol Acetate] results in increased phosphorylation of and results in increased activity of MAPK1 protein] (PMID 14610070)
- U 0126 inhibits the reaction [Arsenic Trioxide results in increased phosphorylation of and results in increased activity of MAPK1 protein] (PMID 18299328)
- U 0126 inhibits the reaction [Arsenic Trioxide results in increased phosphorylation of MAPK1 protein] (PMID 19088370, 21649584, 25791921)
- U 0126 inhibits the reaction [Asbestos, Crocidolite results in increased phosphorylation of MAPK1 protein] (PMID 21454801)
- U 0126 inhibits the reaction [Atrazine results in decreased expression of and results in decreased phosphorylation of MAPK1 protein] (PMID 27431321)
- U 0126 inhibits the reaction [Benzo(a)pyrene results in increased phosphorylation of MAPK1 protein] (PMID 26359795, 29545172, 33393179)
- U 0126 inhibits the reaction [benzyl isothiocyanate results in increased phosphorylation of MAPK1 protein] (PMID 31587482)
- U 0126 inhibits the reaction [bis(4-oxyphenyl)sulfide results in increased phosphorylation of MAPK1 protein] (PMID 27880919)
- U 0126 inhibits the reaction [bisphenol A results in increased phosphorylation of MAPK1 protein] (PMID 28736254, 31075703, 34270681)
- U 0126 inhibits the reaction [bisphenol S results in increased phosphorylation of MAPK1 protein] (PMID 34270681, 38301581)
- U 0126 inhibits the reaction [Cadmium Chloride promotes the reaction [3-methyladenine results in increased phosphorylation of MAPK1 protein]] (PMID 34580807)
- U 0126 inhibits the reaction [Cadmium Chloride results in decreased expression of and results in increased phosphorylation of MAPK1 protein] (PMID 34580807)
- U 0126 inhibits the reaction [[Cadmium Chloride results in increased abundance of Cadmium] which results in increased phosphorylation of MAPK1 protein] (PMID 31860779)
- U 0126 inhibits the reaction [Cadmium Chloride results in increased phosphorylation of and results in increased activity of MAPK1 protein] (PMID 21984483)
- U 0126 inhibits the reaction [Cadmium Chloride results in increased phosphorylation of MAPK1 protein] (PMID 21219922)
- U 0126 inhibits the reaction [Cadmium results in increased phosphorylation of MAPK1 protein] (PMID 20232314, 20868229)
- U 0126 inhibits the reaction [cadmium sulfate results in increased phosphorylation of and results in increased activity of MAPK1 protein] (PMID 22094458)
- U 0126 inhibits the reaction [Calcitriol promotes the reaction [MAPK1 protein results in increased phosphorylation of RXRA protein]] (PMID 20371703)
- U 0126 inhibits the reaction [Calcitriol promotes the reaction [MAPK1 protein results in increased phosphorylation of VDR protein]] (PMID 20371703)
- U 0126 inhibits the reaction [cantharidic acid results in increased phosphorylation of MAPK1 protein] (PMID 29159945)
- U 0126 inhibits the reaction [Chlorpyrifos results in increased phosphorylation of MAPK1 protein] (PMID 28112198)
- U 0126 inhibits the reaction [cholix toxin, Vibrio cholerae results in increased phosphorylation of MAPK1 protein] (PMID 28087840)
- U 0126 inhibits the reaction [Cisplatin results in increased activity of MAPK1 protein] (PMID 20106947)
- U 0126 inhibits the reaction [Cisplatin results in increased phosphorylation of and results in increased activity of MAPK1 protein] (PMID 21618587)
- U 0126 inhibits the reaction [Cisplatin results in increased phosphorylation of MAPK1 protein] (PMID 21444628, 21742020)
- U 0126 inhibits the reaction [cobaltous chloride results in increased phosphorylation of MAPK1 protein] (PMID 20452389)
- U 0126 inhibits the reaction [Curcumin results in increased phosphorylation of MAPK1 protein] (PMID 34634291)
- U 0126 inhibits the reaction [Cyclosporine results in increased phosphorylation of MAPK1 protein] (PMID 22147139)
- U 0126 inhibits the reaction [Deoxyglucose results in increased phosphorylation of and results in increased activity of MAPK1 protein] (PMID 23041229)
- U 0126 inhibits the reaction [Dieldrin results in increased phosphorylation of MAPK1 protein] (PMID 15888667)
- U 0126 inhibits the reaction [Diethylhexyl Phthalate results in increased phosphorylation of MAPK1 protein] (PMID 28065941)
- U 0126 inhibits the reaction [Dimethylformamide results in increased phosphorylation of MAPK1 protein] (PMID 31875996)
- U 0126 inhibits the reaction [Doxorubicin results in increased phosphorylation of MAPK1 protein] (PMID 15557793, 18468633)
- U 0126 inhibits the reaction [Endosulfan results in increased phosphorylation of MAPK1 protein] (PMID 15888667)
- U 0126 inhibits the reaction [Equol results in increased activity of and results in increased phosphorylation of MAPK1 protein] (PMID 19427779)
